GDP-Man:Man(3)GlcNAc(2)-PP-Dol alpha-1,2-mannosyltransferase (gene ALG11, UniProt Q5R7Z6, HMDBP12753); also called Asparagine-linked glycosylation protein 11 homolog, Glycolipid 2-alpha-mannosyltransferase

Organism: Pongo abelii
EC: 2.4.1.131
Specific function: Mannosyltransferase involved in the last steps of the synthesis of Man5GlcNAc(2)-PP-dolichol core oligosaccharide on the cytoplasmic face of the endoplasmic reticulum. Catalyzes the addition of the 4th and 5th mannose residues to the dolichol-linked oligosaccharide chain (By similarity).
Domains: Glycos_transf_1 (PF00534), ALG11_N (PF15924)

Reactions:
Guanosine diphosphate mannose + D-Man-alpha-(1->3)-(D-Man-alpha-(1->6))-D-Man-beta-(1->4)-D-GlcNAc-beta-(1->4)-D-GlcNAc-diphosphodolichol = Guanosine diphosphate + D-Man-alpha-(1->2)-D-Man-alpha-(1->2)-D-Man-alpha-(1->3)-(D-Man-alpha-(1->6))-D-Man-beta-(1->4)-D-GlcNAc-beta-(1->4)-D-GlcNAc-diphosphodolichol (experimental data)
reaction R06127 (experimental data)
reaction R06128 (experimental data)

Associated metabolites:
Core oligosaccharide

Pathways:
N-Glycan biosynthesis (map00510); Various types of N-glycan biosynthesis (map00513)

Gene Ontology:
Cellular component: endoplasmic reticulum membrane; integral to membrane
Molecular function: GDP-Man:Man3GlcNAc2-PP-Dol alpha-1,2-mannosyltransferase activity